Relations of Homo sapiens BTLA in PhosphoSitePlus, through Pathway Commons

BTLA has its phosphorylation controlled by LCK [PMID 32437509].